ditrans,dicis-Pentaprenyl diphosphate (cpd17565) in ModelSEED biochemistry

formula C25H42O7P2, charge -2; SMILES CC(C)=CCC/C(C)=C/CC/C(C)=C/CC/C(C)=C\CC/C(C)=C\COP(=O)([O-])OP(=O)([O-])O; InChIKey JMVSBFJBMXQNJW-PSTDWBAXSA-L

Synonyms: 2,6-cis, 10,14-trans-pentaprenyl diphosphate; 2-cis,6-cis,10-trans,14-trans-Geranylfarnesyl diphosphate; 2-cis,6-cis,10-trans,14-trans-Pentaprenyl diphosphate; di-trans,di-cis-pentaprenyl diphosphate; di-trans,poly-cis-Pentaprenyl diphosphate

KEGG C17435; MetaCyc CPD-9457

Formed in:
- Isopentenyldiphosphate + trans,trans,cis-Geranylgeranyl diphosphate => PPi + ditrans,dicis-Pentaprenyl diphosphate (rxn14061, EC 2.5.1.-, 2.5.1.31)
Consumed in:
- Isopentenyldiphosphate + ditrans,dicis-Pentaprenyl diphosphate => PPi + ditrans,tricis-Hexaprenyl diphosphate (rxn14333, EC 2.5.1.-, 2.5.1.31)